3'-phosphoadenylyl-sulfate:alcohol sulfotransferase
KEGG reaction R00629

Equation:
Alcohol + 3'-Phosphoadenylyl sulfate <=> Alkyl sulfate + Adenosine 3',5'-bisphosphate

Compounds:
- 3'-Phosphoadenylyl sulfate (C00053, C10H15N5O13P2S)
- Adenosine 3',5'-bisphosphate (C00054, C10H15N5O10P2)
- Alcohol (C00069, HOR)
- Alkyl sulfate (C02000, HSO4R)

Substrate-product pairs:
- 3'-Phosphoadenylyl sulfate / Adenosine 3',5'-bisphosphate (RC00007)
- Alcohol / Alkyl sulfate (RC00341)

Enzymes:
- alcohol sulfotransferase (EC 2.8.2.2)

Orthologs:
- alcohol sulfotransferase (SULT2B, K01015): human SULT2B1

Cross-references:
- RHEA: 22555
